Organism: Macaca mulatta (Rhesus macaque)

Member: Cytochrome c oxidase subunit 5A, mitochondrial, gene COX5A, UniProt Q53CF8
  Location: Mitochondrion inner membrane; Peripheral membrane protein; Matrix side
  Function: Component of the cytochrome c oxidase, the last enzyme in the mitochondrial electron transport chain which drives oxidative phosphorylation. The respiratory chain contains 3 multisubunit complexes succinate dehydrogenase (complex II, CII), ubiquinol-cytochrome c oxidoreductase (cytochrome b-c1 complex, complex III, CIII) and cytochrome c oxidase (complex IV, CIV), that cooperate to transfer electrons derived from NADH and succinate to molecular oxygen, creating an electrochemical gradient over the inner membrane that drives transmembrane transport and the ATP synthase. Cytochrome c oxidase is the component of the respiratory chain that catalyzes the reduction of oxygen to water. Electrons originating from reduced cytochrome c in the intermembrane space (IMS) are transferred via the dinuclear copper A center (CU(A)) of subunit 2 and heme A of subunit 1 to the active site in subunit 1, a binuclear center (BNC) formed by heme A3 and copper B (CU(B)). The BNC reduces molecular oxygen to 2 water molecules using 4 electrons from cytochrome c in the IMS and 4 protons from the mitochondrial matrix.
  Evidence for the pathway: by similarity

Pathway: oxidative phosphorylation (energy metabolism) in Macaca mulatta (Rhesus macaque).
